MNXR131405: Aminotransferase

Reaction: L-leucine + 4-methylsulfanyl-2-oxobutanoate = 4-methyl-2-oxopentanoate + L-methionine
Mass and charge balanced.
Compounds:
- L-leucine (MNXM1106761; chebi:57427), C6H13NO2, charge 0, SMILES CC(C)C[C@H]([NH3+])C(=O)[O-]
- 4-methylsulfanyl-2-oxobutanoate (MNXM276; chebi:16723), C5H7O3S, charge -1, SMILES CSCCC(=O)C(=O)[O-]
- 4-methyl-2-oxopentanoate (MNXM404; chebi:17865), C6H9O3, charge -1, SMILES CC(C)CC(=O)C(=O)[O-]
- L-methionine (MNXM738804; chebi:57844), C5H11NO2S, charge 0, SMILES CSCC[C@H]([NH3+])C(=O)[O-]
EC numbers: 2.6.1.42 (branched-chain-amino-acid transaminase)

The same reaction in each source database:
- SABIO-RK 12601: L-Leucine + 4-Methylthio-2-oxobutanoate = 4-Methyl-2-oxopentanoate + Methionine
- ModelSEED rxn11346 (Aminotransferase; rll_585): L-Methionine + 4MOP = L-Leucine + 4-methylthio 2-oxobutyrate
